MNXR113181: LysW-gamma-L-alpha-aminoadipate 6-semialdehyde:NADP+ 6-oxidoreductase (phosphorylating)

Reaction: C-terminal-gamma-L-glutamyl-L-2-aminoadipate semialdehyde group (MNXM12153) + NADP(+) (MNXM5) + phosphate (MNXM9) = C-terminal-gamma-L-glutamyl-L-2-aminoadipate 6-phosphate group (MNXM12154) + NADPH (MNXM738702)
Not balanced or not checked.
Compounds:
- C-terminal-gamma-L-glutamyl-L-2-aminoadipate semialdehyde group (MNXM12153; chebi:78501), C11H15N2O6*, charge -2, SMILES [*]N[C@@H](CCC(=O)N[C@@H](CCCC=O)C(=O)[O-])C(=O)[O-]
- NADP(+) (MNXM5; chebi:58349), C21H25N7O17P3, charge -3, SMILES NC(=O)C1=CC=C[N+]([C@@H]2O[C@H](COP(=O)([O-])OP(=O)([O-])OC[C@H]3O[C@@H](N4C=NC5=C4N=CN=C5N)[C@H](OP(=O)([O-])[O-])[C@@H]3O)[C@@H](O)[C@H]2O)=C1
- phosphate (MNXM9; chebi:43474), HO4P, charge -2, SMILES [H]OP(=O)([O-])[O-]
- C-terminal-gamma-L-glutamyl-L-2-aminoadipate 6-phosphate group (MNXM12154; chebi:78499), C11H14N2O10P*, charge -4, SMILES [*]N[C@@H](CCC(=O)N[C@@H](CCCC(=O)OP(=O)([O-])[O-])C(=O)[O-])C(=O)[O-]
- NADPH (MNXM738702; chebi:57783), C21H26N7O17P3, charge -4, SMILES NC(=O)C1=CN([C@@H]2O[C@H](COP(=O)([O-])OP(=O)([O-])OC[C@H]3O[C@@H](N4C=NC5=C4N=CN=C5N)[C@H](OP(=O)([O-])[O-])[C@@H]3O)[C@@H](O)[C@H]2O)C=CC1
EC numbers: 1.2.1.-; 1.2.1.103 ([amino-group carrier protein]-6-phospho-L-2-aminoadipate reductase); 1.2.1.ag

The same reaction in each source database:
- KEGG R09777 (LysW-gamma-L-alpha-aminoadipate 6-semialdehyde:NADP+ 6-oxidoreductase (phosphorylating)): LysW-gamma-L-alpha-aminoadipyl 6-phosphate + NADPH + H+ <=> LysW-gamma-L-alpha-aminoadipate 6-semialdehyde + NADP+ + Orthophosphate
- MetaCyc RXN-5183: an [amino-group carrier protein]-C-terminal-[N-(1-carboxy-5-oxopentyl)-L-glutamine] + NADP+ + phosphate <= an [amino-group carrier protein]-C-terminal-{N-[1-carboxy-5-oxo-5-(phosphooxy)pentyl]-L-glutamine} + NADPH + H+
- ModelSEED rxn16619 (LysW-gamma-L-alpha-aminoadipate 6-semialdehyde:NADP+ 6-oxidoreductase (phosphorylating); R09777): NADPH + H+ + LysW-gamma-L-alpha-aminoadipyl 6-phosphate = NADP + Phosphate + LysW-gamma-L-alpha-aminoadipate 6-semialdehyde
